4-ethylphenol degradation (anaerobic) (MetaCyc pathway; reactions matched in BKMS-react)

1. 4-ethylphenol + acceptor + H2O = 1-(4'-hydroxyphenyl)ethanol + reduced acceptor
   enzyme: 4-methylphenol dehydrogenase (hydroxylating) (EC 1.17.9.1);  (EC 1.17.99)
   note: natural substrates, generic
   ids: MetaCyc RXN-9831; BRENDA BS287763
2. 4'-hydroxyacetophenone + NADH + H+ = (S)-4-(1-hydroxyethyl)phenol + NAD+
   enzyme: 4-hydroxyacetophenone monooxygenase (EC 1.14.13.84);  (EC 1.1.1); (S)-1-phenylethanol dehydrogenase (EC 1.1.1.311); (S)-specific secondary alcohol dehydrogenase (EC 1.1.1.B3)
   note: 1-(4'-hydroxyphenyl)ethanol dehydrogenase; natural substrates
   ids: KEGG R06891; MetaCyc RXN-9832; SABIO-RK 8917; BRENDA BS438878
3. benzoyl-CoA + oxidized 2[4Fe-4s] ferredoxin + H2O = 4-hydroxybenzoyl-CoA + reduced 2[4Fe-4s] ferredoxin + H+
   enzyme: 4-hydroxybenzoyl-CoA reductase (EC 1.1.7.1)
   note: natural substrates, generic, protein
   ids: MetaCyc OHBENZCOARED-RXN
4. 4-hydroxybenzoyl-CoA + acetyl-CoA = 3-(4-hydroxyphenyl)-3-oxo-propanoyl-CoA + coenzyme A
   enzyme: acetyl-CoA C-acyltransferase (EC 2.3.1.16) [Homo sapiens HADHB, SCP2, ACAA1, ACAA2; Mus musculus Hadhb, Scp2, Acaa1a, Acaa1b, Acaa2; Saccharomyces cerevisiae S288C POT1; Escherichia coli K-12 fadA, fadI; Arabidopsis thaliana KAT1, PED1, KAT5; Bacillus subtilis subsp. subtilis str. 168 fadA]
   note: natural substrates
   ids: MetaCyc RXN-11246
5. 4-hydroxyacetophenone + CO2 + ATP + H2O = H+ + 4-hydroxybenzoyl-acetate + AMP + phosphate
   enzyme: no enzyme assigned
   note: natural substrates
   ids: MetaCyc RXN-9833
6. 4-hydroxybenzoyl-acetate + coenzyme A + ATP = 3-(4-hydroxyphenyl)-3-oxo-propanoyl-CoA + AMP + diphosphate
   enzyme: no enzyme assigned
   note: natural substrates
   ids: MetaCyc RXN-9834
Gene names in square brackets are Swiss-Prot proteins with that EC number.